Pathway figure: Role of A2A receptors on modifications in the activity of the striatal efferent pathways
Paper: A2A Receptor Antagonism and Dyskinesia in Parkinson's Disease. Micaela Morelli, et al. Parkinsons Dis. 2012;2012:489853. PMC3382949, F1
Possible Homo sapiens genes, matched automatically to the figure's text: GYPE, EEF1A2, GPI

Caption: Role of A2A receptors on modifications in the activity of the striatal efferent pathways. Under physiological conditions (a), striatal neurons receive dopaminergic inputs from the substantia nigra pars compacta (SNc). Endogenous dopamine (DA) activates the neurons belonging to the so-called direct pathway (in green), which send GABAergic projections to the substantia nigra pars reticulata/globus pallidus pars interna (SNr/GPi) and express D1 stimulatory dopamine receptors, together with the neuropeptide dynorphin (dyn). At the same time, dopamine also depresses the neurons belonging to the so-called indirect pathway (in red) which send GABAergic projections to the SNr/GPi via globus pallidus pars externa (GPe) and subthalamic nucleus (STN) and express D2 inhibitory dopamine receptors and the neuropeptide enkephalin (enk). Adenosine A2A receptors stimulate the indirect pathway where they are selectively expressed, and their activation negatively modulates the function of D2 receptors. A balanced level of activity of the direct and indirect pathways is at the basis of the correct processing of motor information and movement execution. In Parkinson's disease (b), the degeneration of the neurons located in the SNc leads to a drop in the dopaminergic input to the striatum. This results in a reduced activation of the direct pathway and in a disinhibition of the indirect pathway, which is associated with the elevation of A2A receptor transmission. Such unbalanced activity of the striatal output pathways is at the basis of the motor impairment observed in Parkinson's disease (b). Administration of L-DOPA restores the compromised dopaminergic tone since it stimulates the direct pathway and inhibits the indirect one (not shown). However, chronic treatment with L-DOPA (c) leads to the overactivation of the direct pathway, which together with the increase of A2A receptor activity [, , ] and enhanced indirect pathway transmission is at the basis of L-DOPA-induced dyskinesia and loss of efficacy. The addition of an A2A antagonist to L-DOPA (d) although not counteracting the overactivity of the direct pathway (dyskinesia) stabilizes the activity of the indirect pathway, resulting in motor stimulation, potentially without a worsening of dyskinesia.
